23S rRNA (adenine(2503)-C(2))-methyltransferase
Rhea reaction RHEA:42916 (part 1 of 3)

Enzyme classification: EC 2.1.1.192, 23S rRNA (adenine(2503)-C(2))-methyltransferase
Equation: adenosine(2503) in 23S rRNA + 2 reduced [2Fe-2S]-[ferredoxin] + 2 S-adenosyl-L-methionine = 2-methyladenosine(2503) in 23S rRNA + 5'-deoxyadenosine + L-methionine + 2 oxidized [2Fe-2S]-[ferredoxin] + S-adenosyl-L-homocysteine
Left side:
- adenosine(2503) in 23S rRNA: GENERIC:10152; reactive part AMP residue (CHEBI:74411, position 2503)
- 2 x reduced [2Fe-2S]-[ferredoxin]: GENERIC:10001; reactive part [2Fe-2S](1+) (CHEBI:33738)
- 2 x S-adenosyl-L-methionine [S-adenosyl-L-methionine zwitterion]: CHEBI:59789; formula C15H23N6O5S, charge 1; SMILES C[S+](CC[C@H]([NH3+])C(=O)[O-])C[C@H]1O[C@@H](n2cnc3c(N)ncnc32)[C@H](O)[C@@H]1O
Right side:
- 2-methyladenosine(2503) in 23S rRNA: GENERIC:10282; reactive part 2-methyladenosine 5'-phosphate residue (CHEBI:74497, position 2503)
- 5'-deoxyadenosine: CHEBI:17319; formula C10H13N5O3, charge 0; SMILES C[C@H]1O[C@@H](n2cnc3c(N)ncnc32)[C@H](O)[C@@H]1O
- L-methionine [L-methionine zwitterion]: CHEBI:57844; formula C5H11NO2S, charge 0; SMILES CSCC[C@H]([NH3+])C(=O)[O-]
- S-adenosyl-L-homocysteine [S-adenosyl-L-homocysteine zwitterion]: CHEBI:57856; formula C14H20N6O5S, charge 0; SMILES Nc1ncnc2c1ncn2[C@@H]1O[C@H](CSCC[C@H]([NH3+])C(=O)[O-])[C@@H](O)[C@H]1O
- 2 x oxidized [2Fe-2S]-[ferredoxin]: GENERIC:10000; reactive part [2Fe-2S](2+) (CHEBI:33737)
Reaction SMILES (left to right): *O[C@H]1[C@@H](O)[C@H](N2C=NC3=C2N=CN=C3N)O[C@@H]1COP(*)(=O)[O-].S1[Fe]S[Fe+]1.S1[Fe]S[Fe+]1.C[S+](CC[C@H]([NH3+])C(=O)[O-])C[C@H]1O[C@@H](N2C=NC3=C2N=CN=C3N)[C@H](O)[C@@H]1O.C[S+](CC[C@H]([NH3+])C(=O)[O-])C[C@H]1O[C@@H](N2C=NC3=C2N=CN=C3N)[C@H](O)[C@@H]1O>>*O[C@H]1[C@@H](O)[C@H](N2C=NC3=C2N=C(C)N=C3N)O[C@@H]1COP(*)(=O)[O-].C[C@H]1O[C@@H](N2C=NC3=C(N)N=CN=C32)[C@H](O)[C@@H]1O.CSCC[C@H]([NH3+])C(=O)[O-].S1[Fe+]S[Fe+]1.S1[Fe+]S[Fe+]1.NC1=NC=NC2=C1N=CN2[C@@H]1O[C@H](CSCC[C@H]([NH3+])C(=O)[O-])[C@@H](O)[C@H]1O
Status: approved, chemically balanced.
Gene Ontology function: GO:0070040 rRNA (adenine(2503)-C2-)-methyltransferase activity
Cross-references: EcoCyc RXN-11586; MetaCyc RXN-11586

Enzymes curated in Swiss-Prot (638 proteins, 634 organisms):
- Escherichia coli (strain K12): rlmN, Dual-specificity RNA methyltransferase RlmN (P36979; experimental; PMID:18025251, PMID:21415317, PMID:22891362, PMID:24806349)
- Staphylococcus aureus (strain Newman): rlmN, Probable dual-specificity RNA methyltransferase RlmN (A6QGB8; experimental; PMID:18025251)
- Acaryochloris marina (strain MBIC 11017): rlmN, Probable dual-specificity RNA methyltransferase RlmN (B0C9F4; by sequence model)
- Acetivibrio thermocellus (strain ATCC 27405 / DSM 1237 / JCM 9322 / NBRC 103400 / NCIMB 10682 / NRRL B-4536 / VPI 7372) (Clostridium thermocellum): rlmN, Probable dual-specificity RNA methyltransferase RlmN (A3DCX9; by sequence model)
- Acholeplasma laidlawii (strain PG-8A): rlmN, Probable dual-specificity RNA methyltransferase RlmN (A9NEU7; by sequence model)
- Acidiphilium cryptum (strain JF-5): rlmN, Dual-specificity RNA methyltransferase RlmN (A5G209; by sequence model)
- Acidothermus cellulolyticus (strain ATCC 43068 / DSM 8971 / 11B): rlmN, Probable dual-specificity RNA methyltransferase RlmN (A0LV48; by sequence model)
- Acidovorax sp. (strain JS42): rlmN, Dual-specificity RNA methyltransferase RlmN (A1W574; by sequence model)
- Acinetobacter baumannii (strain AB0057): rlmN, Dual-specificity RNA methyltransferase RlmN (B7I5G4; by sequence model)
- Acinetobacter baumannii (strain AB307-0294): rlmN, Dual-specificity RNA methyltransferase RlmN (B7H072; by sequence model)
- Acinetobacter baumannii (strain ACICU): rlmN, Dual-specificity RNA methyltransferase RlmN (B2I3E2; by sequence model)
- Acinetobacter baumannii (strain ATCC 17978 / DSM 105126 / CIP 53.77 / LMG 1025 / NCDC KC755 / 5377): rlmN, Dual-specificity RNA methyltransferase RlmN (A3M208; by sequence model)
- Acinetobacter baumannii (strain AYE): rlmN, Dual-specificity RNA methyltransferase RlmN (B0V4U0; by sequence model)
- Acinetobacter baumannii (strain SDF): rlmN, Dual-specificity RNA methyltransferase RlmN (B0VKS2; by sequence model)
- Acinetobacter baylyi (strain ATCC 33305 / BD413 / ADP1): rlmN, Dual-specificity RNA methyltransferase RlmN (Q6FEM6; by sequence model)
- Actinobacillus pleuropneumoniae serotype 3 (strain JL03): rlmN, Dual-specificity RNA methyltransferase RlmN (B0BQK6; by sequence model)
- Actinobacillus pleuropneumoniae serotype 5b (strain L20): rlmN, Dual-specificity RNA methyltransferase RlmN (A3N1S4; by sequence model)
- Actinobacillus succinogenes (strain ATCC 55618 / DSM 22257 / CCUG 43843 / 130Z): rlmN, Dual-specificity RNA methyltransferase RlmN (A6VQX9; by sequence model)
- Aeromonas hydrophila subsp. hydrophila (strain ATCC 7966 / DSM 30187 / BCRC 13018 / CCUG 14551 / JCM 1027 / KCTC 2358 / NCIMB 9240 / NCTC 8049): rlmN, Dual-specificity RNA methyltransferase RlmN (A0KJ41; by sequence model)
- Aeromonas salmonicida (strain A449): rlmN, Dual-specificity RNA methyltransferase RlmN (A4SP04; by sequence model)
- Agrobacterium fabrum (strain C58 / ATCC 33970) (Agrobacterium tumefaciens (strain C58)): rlmN, Dual-specificity RNA methyltransferase RlmN (Q7CWI1; by sequence model)
- Akkermansia muciniphila (strain ATCC BAA-835 / DSM 22959 / JCM 33894 / BCRC 81048 / CCUG 64013 / CIP 107961 / Muc): rlmN, Probable dual-specificity RNA methyltransferase RlmN (B2UNF2; by sequence model)
- Albidiferax ferrireducens (strain ATCC BAA-621 / DSM 15236 / T118) (Rhodoferax ferrireducens): rlmN, Dual-specificity RNA methyltransferase RlmN (Q21W25; by sequence model)
- Alcanivorax borkumensis (strain ATCC 700651 / DSM 11573 / NCIMB 13689 / SK2): rlmN, Dual-specificity RNA methyltransferase RlmN (Q0VND7; by sequence model)
- Aliarcobacter butzleri (strain RM4018) (Arcobacter butzleri): rlmN, Dual-specificity RNA methyltransferase RlmN (A8EQW8; by sequence model)
- Aliivibrio fischeri (strain ATCC 700601 / ES114) (Vibrio fischeri): rlmN, Dual-specificity RNA methyltransferase RlmN (Q5E775; by sequence model)
- Aliivibrio fischeri (strain MJ11) (Vibrio fischeri): rlmN, Dual-specificity RNA methyltransferase RlmN (B5FAW9; by sequence model)
- Aliivibrio salmonicida (strain LFI1238) (Vibrio salmonicida (strain LFI1238)): rlmN, Dual-specificity RNA methyltransferase RlmN (B6EGY4; by sequence model)
- Alkalilimnicola ehrlichii (strain ATCC BAA-1101 / DSM 17681 / MLHE-1): rlmN, Dual-specificity RNA methyltransferase RlmN (Q0A989; by sequence model)
- Alkaliphilus metalliredigens (strain QYMF): rlmN, Probable dual-specificity RNA methyltransferase RlmN (A6TRW3; by sequence model)
- Alkaliphilus oremlandii (strain OhILAs) (Clostridium oremlandii (strain OhILAs)): rlmN, Probable dual-specificity RNA methyltransferase RlmN (A8MH89; by sequence model)
- Anaeromyxobacter dehalogenans (strain 2CP-C): rlmN, Dual-specificity RNA methyltransferase RlmN (Q2IIC5; by sequence model)
- Anaeromyxobacter sp. (strain Fw109-5): rlmN, Dual-specificity RNA methyltransferase RlmN (A7HCD6; by sequence model)
- Aquifex aeolicus (strain VF5): rlmN, Probable dual-specificity RNA methyltransferase RlmN (O66732; by sequence model)
- Aromatoleum aromaticum (strain DSM 19018 / LMG 30748 / EbN1) (Azoarcus sp. (strain EbN1)): rlmN, Dual-specificity RNA methyltransferase RlmN (Q5P7B0; by sequence model)
- Azoarcus olearius: rlmN, Dual-specificity RNA methyltransferase RlmN (A1K3Y6; by sequence model)
- Azorhizobium caulinodans (strain ATCC 43989 / DSM 5975 / JCM 20966 / LMG 6465 / NBRC 14845 / NCIMB 13405 / ORS 571): rlmN, Dual-specificity RNA methyltransferase RlmN (A8IQ73; by sequence model)
- Bacillus anthracis: rlmN, Probable dual-specificity RNA methyltransferase RlmN (Q81WH4; by sequence model)
- Bacillus anthracis (strain A0248): rlmN, Probable dual-specificity RNA methyltransferase RlmN (C3P635; by sequence model)
- Bacillus anthracis (strain CDC 684 / NRRL 3495): rlmN, Probable dual-specificity RNA methyltransferase RlmN (C3L763; by sequence model)
- Bacillus cereus (strain 03BB102): rlmN, Probable dual-specificity RNA methyltransferase RlmN (C1EP88; by sequence model)
- Bacillus cereus (strain AH187): rlmN, Probable dual-specificity RNA methyltransferase RlmN (B7HLJ7; by sequence model)
- Bacillus cereus (strain AH820): rlmN, Probable dual-specificity RNA methyltransferase RlmN (B7JJV1; by sequence model)
- Bacillus cereus (strain ATCC 10987 / NRS 248): rlmN, Probable dual-specificity RNA methyltransferase RlmN (Q732K6; by sequence model)
- Bacillus cereus (strain ATCC 14579 / DSM 31 / CCUG 7414 / JCM 2152 / NBRC 15305 / NCIMB 9373 / NCTC 2599 / NRRL B-3711): rlmN, Probable dual-specificity RNA methyltransferase RlmN (Q819U3; by sequence model)
- Bacillus cereus (strain B4264): rlmN, Probable dual-specificity RNA methyltransferase RlmN (B7HDY7; by sequence model)
- Bacillus cereus (strain G9842): rlmN, Probable dual-specificity RNA methyltransferase RlmN (B7IUM3; by sequence model)
- Bacillus cereus (strain Q1): rlmN, Probable dual-specificity RNA methyltransferase RlmN (B9IVF3; by sequence model)
- Bacillus cereus (strain ZK / E33L): rlmN, Probable dual-specificity RNA methyltransferase RlmN (Q636G2; by sequence model)
- Bacillus cytotoxicus (strain DSM 22905 / CIP 110041 / 391-98 / NVH 391-98): rlmN, Probable dual-specificity RNA methyltransferase RlmN (A7GRJ4; by sequence model)
- Bacillus licheniformis (strain ATCC 14580 / DSM 13 / JCM 2505 / CCUG 7422 / NBRC 12200 / NCIMB 9375 / NCTC 10341 / NRRL NRS-1264 / Gibson 46): rlmN, Probable dual-specificity RNA methyltransferase RlmN (Q65JS3; by sequence model)
- Bacillus mycoides (strain KBAB4) (Bacillus weihenstephanensis): rlmN, Probable dual-specificity RNA methyltransferase RlmN (A9VTA2; by sequence model)
- Bacillus pumilus (strain SAFR-032): rlmN, Probable dual-specificity RNA methyltransferase RlmN (A8FD40; by sequence model)
- Bacillus subtilis (strain 168): rlmN, Probable dual-specificity RNA methyltransferase RlmN (O34617; by sequence model)
- Bacillus thuringiensis (strain Al Hakam): rlmN, Probable dual-specificity RNA methyltransferase RlmN (A0RHN7; by sequence model)
- Bacillus thuringiensis subsp. konkukian (strain 97-27): rlmN, Probable dual-specificity RNA methyltransferase RlmN (Q6HEV1; by sequence model)
- Bacillus velezensis (strain DSM 23117 / BGSC 10A6 / LMG 26770 / FZB42) (Bacillus amyloliquefaciens subsp. plantarum): rlmN, Probable dual-specificity RNA methyltransferase RlmN (A7Z4J5; by sequence model)
- Bacteroides fragilis (strain ATCC 25285 / DSM 2151 / CCUG 4856 / JCM 11019 / LMG 10263 / NCTC 9343 / Onslow / VPI 2553 / EN-2): rlmN, Probable dual-specificity RNA methyltransferase RlmN (Q5LGK5; by sequence model)
- Bacteroides fragilis (strain YCH46): rlmN, Probable dual-specificity RNA methyltransferase RlmN (Q64XE8; by sequence model)
- Bacteroides thetaiotaomicron (strain ATCC 29148 / DSM 2079 / JCM 5827 / CCUG 10774 / NCTC 10582 / VPI-5482 / E50): rlmN, Probable dual-specificity RNA methyltransferase RlmN (Q89ZK5; by sequence model)
- Bartonella bacilliformis (strain ATCC 35685 / KC583 / Herrer 020/F12,63): rlmN, Dual-specificity RNA methyltransferase RlmN (A1UUF7; by sequence model)
- Bartonella henselae (strain ATCC 49882 / DSM 28221 / CCUG 30454 / Houston 1) (Rochalimaea henselae): rlmN, Dual-specificity RNA methyltransferase RlmN (Q6G592; by sequence model)
- Bartonella quintana (strain Toulouse) (Rochalimaea quintana): rlmN, Dual-specificity RNA methyltransferase RlmN (Q6G1C0; by sequence model)
- Bartonella tribocorum (strain DSM 28219 / CCUG 45778 / CIP 105476 / IBS 506): rlmN, Dual-specificity RNA methyltransferase RlmN (A9IL44; by sequence model)
- Bdellovibrio bacteriovorus (strain ATCC 15356 / DSM 50701 / NCIMB 9529 / HD100): rlmN, Dual-specificity RNA methyltransferase RlmN (Q6MPV7; by sequence model)
- Beijerinckia indica subsp. indica (strain ATCC 9039 / DSM 1715 / NCIMB 8712): rlmN, Dual-specificity RNA methyltransferase RlmN (B2IGZ5; by sequence model)
- Bifidobacterium adolescentis (strain ATCC 15703 / DSM 20083 / NCTC 11814 / E194a): rlmN, Probable dual-specificity RNA methyltransferase RlmN (A1A1I4; by sequence model)
- Bifidobacterium longum (strain NCC 2705): rlmN, Probable dual-specificity RNA methyltransferase RlmN (Q8G481; by sequence model)
- Blochmanniella pennsylvanica (strain BPEN): rlmN, Dual-specificity RNA methyltransferase RlmN (Q492D9; by sequence model)
- Bordetella avium (strain 197N): rlmN, Dual-specificity RNA methyltransferase RlmN (Q2KY87; by sequence model)
- Bordetella bronchiseptica (strain ATCC BAA-588 / NCTC 13252 / RB50) (Alcaligenes bronchisepticus): rlmN, Dual-specificity RNA methyltransferase RlmN (Q7WHM8; by sequence model)
- Bordetella parapertussis (strain 12822 / ATCC BAA-587 / NCTC 13253): rlmN, Dual-specificity RNA methyltransferase RlmN (Q7W6P5; by sequence model)
- Bordetella pertussis (strain Tohama I / ATCC BAA-589 / NCTC 13251): rlmN, Dual-specificity RNA methyltransferase RlmN (Q7VWK8; by sequence model)
- Bordetella petrii (strain ATCC BAA-461 / DSM 12804 / CCUG 43448 / CIP 107267 / Se-1111R): rlmN, Dual-specificity RNA methyltransferase RlmN (A9IK57; by sequence model)
- Bradyrhizobium diazoefficiens (strain JCM 10833 / BCRC 13528 / IAM 13628 / NBRC 14792 / USDA 110): rlmN, Dual-specificity RNA methyltransferase RlmN (Q89X03; by sequence model)
- Bradyrhizobium sp. (strain BTAi1 / ATCC BAA-1182): rlmN, Dual-specificity RNA methyltransferase RlmN (A5E8P3; by sequence model)
- Bradyrhizobium sp. (strain ORS 278): rlmN, Dual-specificity RNA methyltransferase RlmN (A4YJY2; by sequence model)
- Brucella abortus (strain 2308): rlmN, Dual-specificity RNA methyltransferase RlmN (Q2YNV3; by sequence model)
- Brucella abortus (strain S19): rlmN, Dual-specificity RNA methyltransferase RlmN (B2S7X6; by sequence model)
- Brucella abortus biovar 1 (strain 9-941): rlmN, Dual-specificity RNA methyltransferase RlmN (Q57FT9; by sequence model)
- Brucella anthropi (strain ATCC 49188 / DSM 6882 / CCUG 24695 / JCM 21032 / LMG 3331 / NBRC 15819 / NCTC 12168 / Alc 37) (Ochrobactrum anthropi): rlmN, Dual-specificity RNA methyltransferase RlmN (A6WV17; by sequence model)
- Brucella canis (strain ATCC 23365 / NCTC 10854 / RM-666): rlmN, Dual-specificity RNA methyltransferase RlmN (A9M6S9; by sequence model)
- Brucella melitensis biotype 1 (strain ATCC 23456 / CCUG 17765 / NCTC 10094 / 16M): rlmN, Dual-specificity RNA methyltransferase RlmN (Q8YEL1; by sequence model)
- Brucella melitensis biotype 2 (strain ATCC 23457): rlmN, Dual-specificity RNA methyltransferase RlmN (C0RGD9; by sequence model)
- Brucella ovis (strain ATCC 25840 / 63/290 / NCTC 10512): rlmN, Dual-specificity RNA methyltransferase RlmN (A5VN22; by sequence model)
- Brucella suis (strain ATCC 23445 / NCTC 10510): rlmN, Dual-specificity RNA methyltransferase RlmN (B0CII9; by sequence model)
- Brucella suis biovar 1 (strain 1330): rlmN, Dual-specificity RNA methyltransferase RlmN (Q8G374; by sequence model)
- Buchnera aphidicola subsp. Acyrthosiphon pisum (strain APS) (Acyrthosiphon pisum symbiotic bacterium): rlmN, Dual-specificity RNA methyltransferase RlmN (P57373; by sequence model)
- Buchnera aphidicola subsp. Baizongia pistaciae (strain Bp): rlmN, Dual-specificity RNA methyltransferase RlmN (Q89AK8; by sequence model)
- Buchnera aphidicola subsp. Cinara cedri (strain Cc): rlmN, Dual-specificity RNA methyltransferase RlmN (Q057Q1; by sequence model)
- Buchnera aphidicola subsp. Schizaphis graminum (strain Sg): rlmN, Dual-specificity RNA methyltransferase RlmN (Q8K9P5; by sequence model)
- Burkholderia ambifaria (strain ATCC BAA-244 / DSM 16087 / CCUG 44356 / LMG 19182 / AMMD) (Burkholderia cepacia (strain AMMD)): rlmN, Dual-specificity RNA methyltransferase RlmN (Q0BEW5; by sequence model)
- Burkholderia ambifaria (strain MC40-6): rlmN, Dual-specificity RNA methyltransferase RlmN (B1YR46; by sequence model)
- Burkholderia cenocepacia (strain ATCC BAA-245 / DSM 16553 / LMG 16656 / NCTC 13227 / J2315 / CF5610) (Burkholderia cepacia (strain J2315)): rlmN, Dual-specificity RNA methyltransferase RlmN (B4EAX1; by sequence model)
- Burkholderia cenocepacia (strain HI2424): rlmN, Dual-specificity RNA methyltransferase RlmN (A0K7T8; by sequence model)
- Burkholderia lata (strain ATCC 17760 / DSM 23089 / LMG 22485 / NCIMB 9086 / R18194 / 383): rlmN, Dual-specificity RNA methyltransferase RlmN (Q39FQ7; by sequence model)
- Burkholderia mallei (strain ATCC 23344): rlmN, Dual-specificity RNA methyltransferase RlmN (Q62JW2; by sequence model)
- Burkholderia mallei (strain NCTC 10229): rlmN, Dual-specificity RNA methyltransferase RlmN (A2S2A0; by sequence model)
- Burkholderia mallei (strain NCTC 10247): rlmN, Dual-specificity RNA methyltransferase RlmN (A3MK77; by sequence model)
- Burkholderia mallei (strain SAVP1): rlmN, Dual-specificity RNA methyltransferase RlmN (A1V4K3; by sequence model)
- Burkholderia orbicola (strain AU 1054): rlmN, Dual-specificity RNA methyltransferase RlmN (Q1BGX6; by sequence model)
- Burkholderia orbicola (strain MC0-3): rlmN, Dual-specificity RNA methyltransferase RlmN (B1JT94; by sequence model)
- Burkholderia pseudomallei (strain 1106a): rlmN, Dual-specificity RNA methyltransferase RlmN (A3NVX3; by sequence model)
- Burkholderia pseudomallei (strain 1710b): rlmN, Dual-specificity RNA methyltransferase RlmN (Q3JRQ1; by sequence model)
- Burkholderia pseudomallei (strain 668): rlmN, Dual-specificity RNA methyltransferase RlmN (A3NA56; by sequence model)
- Burkholderia pseudomallei (strain K96243): rlmN, Dual-specificity RNA methyltransferase RlmN (Q63UT5; by sequence model)
- Burkholderia thailandensis (strain ATCC 700388 / DSM 13276 / CCUG 48851 / CIP 106301 / E264): rlmN, Dual-specificity RNA methyltransferase RlmN (Q2SWE6; by sequence model)
- Burkholderia vietnamiensis (strain G4 / LMG 22486) (Burkholderia cepacia (strain R1808)): rlmN, Dual-specificity RNA methyltransferase RlmN (A4JEP2; by sequence model)
- Caldanaerobacter subterraneus subsp. tengcongensis (strain DSM 15242 / JCM 11007 / NBRC 100824 / MB4) (Thermoanaerobacter tengcongensis): rlmN, Probable dual-specificity RNA methyltransferase RlmN (Q8R9T4; by sequence model)
- Caldicellulosiruptor saccharolyticus (strain ATCC 43494 / DSM 8903 / Tp8T 6331): rlmN, Probable dual-specificity RNA methyltransferase RlmN (A4XL78; by sequence model)
- Campylobacter concisus (strain 13826): rlmN, Dual-specificity RNA methyltransferase RlmN (A7ZGB0; by sequence model)
- Campylobacter curvus (strain 525.92): rlmN, Dual-specificity RNA methyltransferase RlmN (A7GVW3; by sequence model)
- Campylobacter fetus subsp. fetus (strain 82-40): rlmN, Dual-specificity RNA methyltransferase RlmN (A0RRU0; by sequence model)
- Campylobacter hominis (strain ATCC BAA-381 / DSM 21671 / CCUG 45161 / LMG 19568 / NCTC 13146 / CH001A): rlmN, Dual-specificity RNA methyltransferase RlmN (A7I414; by sequence model)
- Campylobacter jejuni (strain RM1221): rlmN, Dual-specificity RNA methyltransferase RlmN (Q5HS83; by sequence model)
- Campylobacter jejuni subsp. doylei (strain ATCC BAA-1458 / RM4099 / 269.97): rlmN, Dual-specificity RNA methyltransferase RlmN (A7H662; by sequence model)
- Campylobacter jejuni subsp. jejuni serotype O:2 (strain ATCC 700819 / NCTC 11168): rlmN, Dual-specificity RNA methyltransferase RlmN (Q0P7R8; by sequence model)
- Campylobacter jejuni subsp. jejuni serotype O:23/36 (strain 81-176): rlmN, Dual-specificity RNA methyltransferase RlmN (A1W1W6; by sequence model)
- Campylobacter jejuni subsp. jejuni serotype O:6 (strain 81116 / NCTC 11828): rlmN, Dual-specificity RNA methyltransferase RlmN (A8FP27; by sequence model)
- Campylobacter lari (strain RM2100 / D67 / ATCC BAA-1060): rlmN, Dual-specificity RNA methyltransferase RlmN (B9KEA4; by sequence model)
- Carboxydothermus hydrogenoformans (strain ATCC BAA-161 / DSM 6008 / Z-2901): rlmN, Probable dual-specificity RNA methyltransferase RlmN (Q3AC22; by sequence model)
- Caulobacter sp. (strain K31): rlmN, Dual-specificity RNA methyltransferase RlmN (B0T387; by sequence model)
- Caulobacter vibrioides (strain ATCC 19089 / CIP 103742 / CB 15) (Caulobacter crescentus): rlmN, Dual-specificity RNA methyltransferase RlmN (Q9ABT6; by sequence model)
- Caulobacter vibrioides (strain NA1000 / CB15N) (Caulobacter crescentus): rlmN, Dual-specificity RNA methyltransferase RlmN (B8GXM4; by sequence model)
- Cereibacter sphaeroides (strain ATCC 17023 / DSM 158 / JCM 6121 / CCUG 31486 / LMG 2827 / NBRC 12203 / NCIMB 8253 / ATH 2.4.1.) (Rhodobacter sphaeroides): rlmN, Dual-specificity RNA methyltransferase RlmN (Q3IY22; by sequence model)
- Cereibacter sphaeroides (strain ATCC 17025 / ATH 2.4.3) (Rhodobacter sphaeroides): rlmN, Dual-specificity RNA methyltransferase RlmN (A4WNI9; by sequence model)
- Cereibacter sphaeroides (strain ATCC 17029 / ATH 2.4.9) (Rhodobacter sphaeroides): rlmN, Dual-specificity RNA methyltransferase RlmN (A3PFQ4; by sequence model)
- Cereibacter sphaeroides (strain KD131 / KCTC 12085) (Rhodobacter sphaeroides): rlmN, Dual-specificity RNA methyltransferase RlmN (B9KQP1; by sequence model)
- Chelativorans sp. (strain BNC1): rlmN, Dual-specificity RNA methyltransferase RlmN (Q11EE0; by sequence model)
- Chlorobaculum tepidum (strain ATCC 49652 / DSM 12025 / NBRC 103806 / TLS) (Chlorobium tepidum): rlmN, Probable dual-specificity RNA methyltransferase RlmN (Q8KD71; by sequence model)
- Chlorobium chlorochromatii (strain CaD3): rlmN, Probable dual-specificity RNA methyltransferase RlmN (Q3ASD4; by sequence model)
- Chlorobium limicola (strain DSM 245 / NBRC 103803 / 6330): rlmN, Probable dual-specificity RNA methyltransferase RlmN (B3ED49; by sequence model)
- Chlorobium luteolum (strain DSM 273 / BCRC 81028 / 2530) (Pelodictyon luteolum): rlmN, Probable dual-specificity RNA methyltransferase RlmN (Q3B4B8; by sequence model)
- Chlorobium phaeobacteroides (strain BS1): rlmN, Probable dual-specificity RNA methyltransferase RlmN (B3EJF5; by sequence model)
- Chlorobium phaeobacteroides (strain DSM 266 / SMG 266 / 2430): rlmN, Probable dual-specificity RNA methyltransferase RlmN (A1BGN4; by sequence model)
- Chlorobium phaeovibrioides (strain DSM 265 / 1930) (Prosthecochloris vibrioformis (strain DSM 265)): rlmN, Probable dual-specificity RNA methyltransferase RlmN (A4SEQ5; by sequence model)
- Chloroflexus aurantiacus (strain ATCC 29366 / DSM 635 / J-10-fl): rlmN, Probable dual-specificity RNA methyltransferase RlmN (A9WFY6; by sequence model)
- Chloroherpeton thalassium (strain ATCC 35110 / GB-78): rlmN, Probable dual-specificity RNA methyltransferase RlmN (B3QS43; by sequence model)
- Christiangramia forsetii (strain DSM 17595 / CGMCC 1.15422 / KT0803) (Gramella forsetii): rlmN, Probable dual-specificity RNA methyltransferase RlmN (A0LY94; by sequence model)
- Chromobacterium violaceum (strain ATCC 12472 / DSM 30191 / JCM 1249 / CCUG 213 / NBRC 12614 / NCIMB 9131 / NCTC 9757 / MK): rlmN, Dual-specificity RNA methyltransferase RlmN (Q7NS85; by sequence model)
- Chromohalobacter israelensis (strain ATCC BAA-138 / DSM 3043 / CIP 106854 / NCIMB 13768 / 1H11) (Chromohalobacter salexigens): rlmN, Dual-specificity RNA methyltransferase RlmN (Q1QTL1; by sequence model)
- Citrobacter koseri (strain ATCC BAA-895 / CDC 4225-83 / SGSC4696): rlmN, Dual-specificity RNA methyltransferase RlmN (A8AD69; by sequence model)
- Clostridioides difficile (strain 630) (Peptoclostridium difficile): rlmN, Probable dual-specificity RNA methyltransferase RlmN (Q182S0; by sequence model)
- Clostridium acetobutylicum (strain ATCC 824 / DSM 792 / JCM 1419 / IAM 19013 / LMG 5710 / NBRC 13948 / NRRL B-527 / VKM B-1787 / 2291 / W): rlmN, Probable dual-specificity RNA methyltransferase RlmN (Q97IC4; by sequence model)
- Clostridium beijerinckii (strain ATCC 51743 / NCIMB 8052) (Clostridium acetobutylicum): rlmN, Probable dual-specificity RNA methyltransferase RlmN (A6LSK1; by sequence model)
- Clostridium botulinum (strain ATCC 19397 / Type A): rlmN, Probable dual-specificity RNA methyltransferase RlmN (A7FW72; by sequence model)
- Clostridium botulinum (strain Alaska E43 / Type E3): rlmN, Probable dual-specificity RNA methyltransferase RlmN (B2V4B5; by sequence model)
- Clostridium botulinum (strain Eklund 17B / Type B): rlmN, Probable dual-specificity RNA methyltransferase RlmN (B2THS9; by sequence model)
- Clostridium botulinum (strain Hall / ATCC 3502 / NCTC 13319 / Type A): rlmN, Probable dual-specificity RNA methyltransferase RlmN (A5I4T4; by sequence model)
- Clostridium botulinum (strain Langeland / NCTC 10281 / Type F): rlmN, Probable dual-specificity RNA methyltransferase RlmN (A7GG92; by sequence model)
- Clostridium botulinum (strain Loch Maree / Type A3): rlmN, Probable dual-specificity RNA methyltransferase RlmN (B1KX56; by sequence model)
- Clostridium botulinum (strain Okra / Type B1): rlmN, Probable dual-specificity RNA methyltransferase RlmN (B1IIL7; by sequence model)
- Clostridium novyi (strain NT): rlmN, Probable dual-specificity RNA methyltransferase RlmN (A0Q112; by sequence model)
- Clostridium perfringens (strain 13 / Type A): rlmN, Probable dual-specificity RNA methyltransferase RlmN (Q8XJL6; by sequence model)
- Clostridium perfringens (strain ATCC 13124 / DSM 756 / JCM 1290 / NCIMB 6125 / NCTC 8237 / Type A): rlmN, Probable dual-specificity RNA methyltransferase RlmN (Q0TPL4; by sequence model)
- Clostridium perfringens (strain SM101 / Type A): rlmN, Probable dual-specificity RNA methyltransferase RlmN (Q0SS81; by sequence model)
- Clostridium tetani (strain Massachusetts / E88): rlmN, Probable dual-specificity RNA methyltransferase RlmN (Q895P8; by sequence model)
- Colwellia psychrerythraea (strain 34H / ATCC BAA-681) (Vibrio psychroerythus): rlmN, Dual-specificity RNA methyltransferase RlmN (Q47WB7; by sequence model)
- Corynebacterium diphtheriae (strain ATCC 700971 / NCTC 13129 / Biotype gravis): rlmN, Probable dual-specificity RNA methyltransferase RlmN (Q6NGK9; by sequence model)
- Corynebacterium efficiens (strain DSM 44549 / YS-314 / AJ 12310 / JCM 11189 / NBRC 100395): rlmN, Probable dual-specificity RNA methyltransferase RlmN (Q8FP78; by sequence model)
- Corynebacterium glutamicum (strain ATCC 13032 / DSM 20300 / JCM 1318 / BCRC 11384 / CCUG 27702 / LMG 3730 / NBRC 12168 / NCIMB 10025 / NRRL B-2784 / 534): rlmN, Probable dual-specificity RNA methyltransferase RlmN (Q8NP06; by sequence model)
- Corynebacterium glutamicum (strain R): rlmN, Probable dual-specificity RNA methyltransferase RlmN (A4QF26; by sequence model)
- Corynebacterium jeikeium (strain K411): rlmN, Probable dual-specificity RNA methyltransferase RlmN (Q4JV24; by sequence model)
- Coxiella burnetii (strain CbuG_Q212) (Coxiella burnetii (strain Q212)): rlmN, Dual-specificity RNA methyltransferase RlmN (B6IZM7; by sequence model)
- Coxiella burnetii (strain CbuK_Q154) (Coxiella burnetii (strain Q154)): rlmN, Dual-specificity RNA methyltransferase RlmN (B6J7Q9; by sequence model)
- Coxiella burnetii (strain Dugway 5J108-111): rlmN, Dual-specificity RNA methyltransferase RlmN (A9KFV0; by sequence model)
- Coxiella burnetii (strain RSA 331 / Henzerling II): rlmN, Dual-specificity RNA methyltransferase RlmN (A9NDW2; by sequence model)
- Coxiella burnetii (strain RSA 493 / Nine Mile phase I): rlmN, Dual-specificity RNA methyltransferase RlmN (Q83C77; by sequence model)
- Crocosphaera subtropica (strain ATCC 51142 / BH68) (Cyanothece sp. (strain ATCC 51142)): rlmN, Probable dual-specificity RNA methyltransferase RlmN (B1WU13; by sequence model)
- Cronobacter sakazakii (strain ATCC BAA-894) (Enterobacter sakazakii): rlmN, Dual-specificity RNA methyltransferase RlmN (A7MGV3; by sequence model)
- Cupriavidus metallidurans (strain ATCC 43123 / DSM 2839 / NBRC 102507 / CH34) (Ralstonia metallidurans): rlmN, Dual-specificity RNA methyltransferase RlmN (Q1LLI8; by sequence model)
- Cupriavidus necator (strain ATCC 17699 / DSM 428 / KCTC 22496 / NCIMB 10442 / H16 / Stanier 337) (Ralstonia eutropha): rlmN, Dual-specificity RNA methyltransferase RlmN (Q0K959; by sequence model)
- Cupriavidus pinatubonensis (strain JMP 134 / LMG 1197) (Cupriavidus necator (strain JMP 134)): rlmN, Dual-specificity RNA methyltransferase RlmN (Q46ZI0; by sequence model)
- Cutibacterium acnes (strain DSM 16379 / KPA171202) (Propionibacterium acnes): rlmN, Probable dual-specificity RNA methyltransferase RlmN (Q6A7K4; by sequence model)
- Cytophaga hutchinsonii (strain ATCC 33406 / DSM 1761 / CIP 103989 / NBRC 15051 / NCIMB 9469 / D465): rlmN, Probable dual-specificity RNA methyltransferase RlmN (Q11QF0; by sequence model)
- Dechloromonas aromatica (strain RCB): rlmN, Dual-specificity RNA methyltransferase RlmN (Q47BR3; by sequence model)
- Deinococcus deserti (strain DSM 17065 / CIP 109153 / LMG 22923 / VCD115): rlmN, Probable dual-specificity RNA methyltransferase RlmN (C1CVX7; by sequence model)
- Deinococcus geothermalis (strain DSM 11300 / CIP 105573 / AG-3a): rlmN, Probable dual-specificity RNA methyltransferase RlmN (Q1J0P9; by sequence model)
- Deinococcus radiodurans (strain ATCC 13939 / DSM 20539 / JCM 16871 / CCUG 27074 / LMG 4051 / NBRC 15346 / NCIMB 9279 / VKM B-1422 / R1): rlmN, Probable dual-specificity RNA methyltransferase RlmN (Q9RVT6; by sequence model)
- Delftia acidovorans (strain DSM 14801 / SPH-1): rlmN, Dual-specificity RNA methyltransferase RlmN (A9BMV6; by sequence model)
- Desulfitobacterium hafniense (strain DSM 10664 / DCB-2): rlmN, Probable dual-specificity RNA methyltransferase RlmN (B8FS78; by sequence model)
- Desulfitobacterium hafniense (strain Y51): rlmN, Probable dual-specificity RNA methyltransferase RlmN (Q24U12; by sequence model)
- Desulforamulus reducens (strain ATCC BAA-1160 / DSM 100696 / MI-1) (Desulfotomaculum reducens): rlmN, Probable dual-specificity RNA methyltransferase RlmN (A4J582; by sequence model)
- Desulforudis audaxviator (strain MP104C): rlmN, Probable dual-specificity RNA methyltransferase RlmN (B1I501; by sequence model)
- Desulfosudis oleivorans (strain DSM 6200 / JCM 39069 / Hxd3) (Desulfococcus oleovorans): rlmN, Dual-specificity RNA methyltransferase RlmN (A8ZV25; by sequence model)
- Desulfotalea psychrophila (strain LSv54 / DSM 12343): rlmN, Dual-specificity RNA methyltransferase RlmN (Q6ALW1; by sequence model)
- Dichelobacter nodosus (strain VCS1703A): rlmN, Dual-specificity RNA methyltransferase RlmN (A5EVN1; by sequence model)
- Dictyoglomus thermophilum (strain ATCC 35947 / DSM 3960 / H-6-12): rlmN, Probable dual-specificity RNA methyltransferase RlmN (B5YF42; by sequence model)
- Dictyoglomus turgidum (strain DSM 6724 / Z-1310): rlmN, Probable dual-specificity RNA methyltransferase RlmN (B8E0X3; by sequence model)
- Dinoroseobacter shibae (strain DSM 16493 / NCIMB 14021 / DFL 12): rlmN, Dual-specificity RNA methyltransferase RlmN (A8LNF0; by sequence model)
- Ectopseudomonas mendocina (strain ymp) (Pseudomonas mendocina): rlmN, Dual-specificity RNA methyltransferase RlmN (A4XY35; by sequence model)
- Edwardsiella ictaluri (strain 93-146): rlmN, Dual-specificity RNA methyltransferase RlmN (C5BET4; by sequence model)
- Endomicrobium trichonymphae: rlmN, Probable dual-specificity RNA methyltransferase RlmN (B1H070; by sequence model)
- Enterobacter sp. (strain 638): rlmN, Dual-specificity RNA methyltransferase RlmN (A4WD95; by sequence model)
- Enterococcus faecalis (strain ATCC 700802 / V583): rlmN, Probable dual-specificity RNA methyltransferase RlmN (Q833B6; by sequence model)
- Erwinia tasmaniensis (strain DSM 17950 / CFBP 7177 / CIP 109463 / NCPPB 4357 / Et1/99): rlmN, Dual-specificity RNA methyltransferase RlmN (B2VE98; by sequence model)
- Erythrobacter litoralis (strain HTCC2594): rlmN, Dual-specificity RNA methyltransferase RlmN (Q2N9J2; by sequence model)
- Escherichia coli (strain 55989 / EAEC): rlmN, Dual-specificity RNA methyltransferase RlmN (B7LDA9; by sequence model)
- Escherichia coli (strain ATCC 8739 / DSM 1576 / NBRC 3972 / NCIMB 8545 / WDCM 00012 / Crooks): rlmN, Dual-specificity RNA methyltransferase RlmN (B1IWE4; by sequence model)
- Escherichia coli (strain K12 / DH10B): rlmN, Dual-specificity RNA methyltransferase RlmN (B1XAZ2; by sequence model)
- Escherichia coli (strain K12 / MC4100 / BW2952): rlmN, Dual-specificity RNA methyltransferase RlmN (C4ZX92; by sequence model)
- Escherichia coli (strain SE11): rlmN, Dual-specificity RNA methyltransferase RlmN (B6I589; by sequence model)
- Escherichia coli (strain SMS-3-5 / SECEC): rlmN, Dual-specificity RNA methyltransferase RlmN (B1LNH2; by sequence model)
- Escherichia coli (strain UTI89 / UPEC): rlmN, Dual-specificity RNA methyltransferase RlmN (Q1R8L6; by sequence model)
- Escherichia coli O127:H6 (strain E2348/69 / EPEC): rlmN, Dual-specificity RNA methyltransferase RlmN (B7UGW3; by sequence model)
- Escherichia coli O139:H28 (strain E24377A / ETEC): rlmN, Dual-specificity RNA methyltransferase RlmN (A7ZPW0; by sequence model)
- Escherichia coli O157:H7: rlmN, Dual-specificity RNA methyltransferase RlmN (Q8XAA4; by sequence model)
- Escherichia coli O157:H7 (strain EC4115 / EHEC): rlmN, Dual-specificity RNA methyltransferase RlmN (B5Z0Y6; by sequence model)
